Immune responses to different Uropathogens call individual interventions for bladder infection
The immune responses to different Uropathogens call individual interventions for bladder infection. Linlong Li, et al. Front Immunol. 2022;13:953354. PMC9445553, F4

Immune responses to K. pneumoniae and S.saprophyticus in the bladder. (A) In the urine, THP exerts anti-adhesion and anti-inflammation effects on K. pneumoniae. Once adhered, K. pneumoniae lipopolysaccharide activates TLR4 to initiate AC-3/cAMP/PKA signaling pathway, then down-regulates Rac-1 and abrogates the endocytic lipid raft. HMGN2 also can inhibit K. pneumoniae internalization by inhibiting the attachment of bacteria and reducing bacterial-induced ERK1/2 activation and actin polymerization. In addition, the ROS promoted by oxidase 2 can inhibit endocytosis. (B) Before adhesion, RegIIIγ, RNase 7, and THP have anti-adhesion and sterilization abilities to S. saprophyticus. The acidic urine environment suppresses S. saprophyticu uptake and utilization of iron thus limiting its growth. After the adhesion, BECs produce TNF-α, MIP-1, IL-1, IL-6, and IL-12 to recruit macrophages. Upon the activation of TLR4 by PAMP, macrophages phagocytize S.saprophyticus depending on genes associated with GRIM-19. AC-3, adenylyl cyclase-3; cAMP, cyclic adenosine monophosphate; ERK1/2, extracellular-regulated kinase 1/2; GRIM-19, genes associated with retinoid-IFN-induced mortality-19; HMGN2, high-mobility group protein N2; IL-1, interleukin-1; INF-γ, interferon-γ; K.pneumoniae, Klebsiella pneumoniae; MIP-1, macrophage inflammatory protein-1; PAMP, pathogen-associated molecular pattern; PKA, protein kinase A; RegIIIγ, regenerating islet-derived 3γ; RNase 7, ribonuclease 7; ROS, reactive oxygen species; S.saprophyticus, Staphylococcus saprophytes; THP, Tamm-Horsfall protein; TLR4, toll-like receptor 4; TNF-α, tumor necrosis factor-α.

Text mining of the figure suggests these Homo sapiens genes: TLR4, RNASE7, NOD2, HMGN2
Text mining of the figure suggests these Mus musculus genes: Tlr4, Rac1, Nod2, Hmgn2
